Organism: Homo sapiens

Regulation collected from pathway and interaction resources:
ATM (Serine-protein kinase ATM) acts on [this gene product] [PhosphoSite; PMID 33756345]
E2F1 (Transcription factor E2F1) activates [this gene product] [SPIKE, Wang; PMID 19491197]
SMARCA4 (SWI/SNF-related matrix-associated actin-dependent regulator of chromatin subfamily A member 4) activates [this gene product] [SPIKE; PMID 19015639]
TP53 (Cellular tumor antigen p53) activates [this gene product] [SPIKE, Wang; PMID 18431400]
Signalling regulators without a cited paper, each inhibits [this gene product]: ACKR3 [Wang]
Signalling regulators without a cited paper, each activates [this gene product]: TFDP1, TFDP2 [Wang]
TP53 (Cellular tumor antigen p53) induces transcription of [this gene product] [DoRothEA-reviews, ExTRI, FANTOM4, RegNetwork, TFactS, TRED, DoRothEA confidence A; PMID 16301995, 17079468, 19491197, 19649206]
E2F1 (Transcription factor E2F1) induces transcription of [this gene product] [ExTRI, NTNU.Curated, SIGNOR, TFactS, TRRUST, DoRothEA confidence A; PMID 19015639, 19491197]
AR (Androgen receptor) regulates transcription of [this gene product] [HTRIdb; PMID 20610535]
SIRT1 (NAD-dependent protein deacetylase sirtuin-1) induces transcription of [this gene product] [TRRUST; PMID 22510409]
Phosphorylation at Ser713 by ATM [PhosphoSite]
Binding partners, no direction known: ARID1A [Lit-BM-17, SPIKE; PMID 19486893]; CTBP1 [HINT, HPRD, Lit-BM-17; PMID 16762039, 17213307, 19486893, 12052894]; CTBP2 [HINT, Lit-BM-17; PMID 16762039, 19486893, 20547755]; [this gene product] [HINT, HPRD; PMID 10611298, 12052894, 16724116]; TCF7L2 [DOMINO, IntAct, SPIKE; PMID 16724116]

Intercellular roles and location: intracellular

Target: HIC1
Identifier: Q14526
Protein name: Hypermethylated in cancer 1 protein